Reaction: 6 oxidized [2Fe-2S]-[ferredoxin] (MNXM1089881) + Fe(2+) (MNXM1370983) + biliverdin IXalpha (MNXM416) + CO (MNXM726637) + 3 H2O (WATER) = 6 reduced [2Fe-2S]-[ferredoxin] (MNXM1089882) + heme b (MNXM249) + 3 O2 (MNXM735438)
Not balanced or not checked.
Compounds:
- oxidized [2Fe-2S]-[ferredoxin] (MNXM1089881; rheaG:10000)
- Fe(2+) (MNXM1370983; chebi:29033), Fe, charge 2, SMILES [Fe+2]
- biliverdin IXalpha (MNXM416; chebi:57991), C33H32N4O6, charge -2, SMILES C=CC1=C(C)/C(=C/C2=N/C(=C\C3=C(CCC(=O)[O-])C(C)=C(/C=C4\NC(=O)C(C)=C4C=C)N3)C(CCC(=O)[O-])=C2C)NC1=O
- CO (MNXM726637; chebi:17245), CO, charge 0, SMILES [C-]#[O+]
- H2O (WATER; mnx:WATER), H2O, charge 0, SMILES [H]O[H]
- reduced [2Fe-2S]-[ferredoxin] (MNXM1089882; rheaG:10001)
- heme b (MNXM249; chebi:60344), C34H30FeN4O4, charge -2, SMILES C=CC1=C(C)C2=CC3=C(C=C)C(C)=C4C=C5C(C)=C(CCC(=O)[O-])C6=[N+]5[Fe-2]5(N7C(=CC1=[N+]25)C(C)=C(CCC(=O)[O-])C7=C6)N43
- O2 (MNXM735438; chebi:15379), O2, charge 0, SMILES O=O

The same reaction in each source database:
- Rhea: heme b + 6 reduced [2Fe-2S]-[ferredoxin] + 3 O2 + 8 H(+) = biliverdin IXalpha + CO + Fe(2+) + 6 oxidized [2Fe-2S]-[ferredoxin] + 3 H2O

Names: heme oxygenase (biliverdin-producing, ferredoxin)
EC numbers: 1.14.15.20 (heme oxygenase (biliverdin-producing, ferredoxin))
Source identifiers: Rhea 50232
MetaNetX MNXR169462
